Chorismate biosynthesis in Rhodopseudomonas palustris (strain TIE-1)

Class: Metabolic intermediate biosynthesis

Sub-pathway: chorismate from D-erythrose 4-phosphate and phosphoenolpyruvate
Step 2 of 7: 3-dehydroquinate synthase, gene aroB (Rpal_0504), UniProt B3QAH7, EC 4.2.3.4
  7-phospho-2-dehydro-3-deoxy-D-arabino-heptonate = 3-dehydroquinate + phosphate [RHEA:21968]
  Cofactors: Co(2+), Zn(2+), NAD(+)
  Location: Cytoplasm
  Evidence for the pathway: by sequence model
Step 3 of 7: 3-dehydroquinate dehydratase, gene aroQ (Rpal_2715), UniProt B3QH35, EC 4.2.1.10
  3-dehydroquinate = 3-dehydroshikimate + H2O [RHEA:21096]
  Function: Catalyzes a trans-dehydration via an enolate intermediate.
  Evidence for the pathway: by sequence model
Step 4 of 7: Shikimate dehydrogenase (NADP(+)), gene aroE (Rpal_4803), UniProt B3Q7T8, EC 1.1.1.25
  shikimate + NADP(+) = 3-dehydroshikimate + NADPH + H(+) [RHEA:17737]
  Function: Involved in the biosynthesis of the chorismate, which leads to the biosynthesis of aromatic amino acids. Catalyzes the reversible NADPH linked reduction of 3-dehydroshikimate (DHSA) to yield shikimate (SA).
  Evidence for the pathway: by sequence model
Step 6 of 7: 3-phosphoshikimate 1-carboxyvinyltransferase, gene aroA (Rpal_0064), UniProt B3Q5Z7, EC 2.5.1.19
  3-phosphoshikimate + phosphoenolpyruvate => 5-O-(1-carboxyvinyl)-3-phosphoshikimate + phosphate [RHEA:21256]
  Location: Cytoplasm
  Evidence for the pathway: by sequence model
Step 7 of 7: Chorismate synthase, gene aroC (Rpal_1394), UniProt B3QIL0, EC 4.2.3.5
  5-O-(1-carboxyvinyl)-3-phosphoshikimate = chorismate + phosphate [RHEA:21020]
  Cofactors: FMNH2
  Function: Catalyzes the anti-1,4-elimination of the C-3 phosphate and the C-6 proR hydrogen from 5-enolpyruvylshikimate-3-phosphate (EPSP) to yield chorismate, which is the branch point compound that serves as the starting substrate for the three terminal pathways of aromatic amino acid biosynthesis. This reaction introduces a second double bond into the aromatic ring system.
  Evidence for the pathway: by sequence model
